The K+-selective Channel in Endosomes and Lysosomes (KEL) Family (TC 1.A.78)

Transporter Classification Database family. Class 1: Channels/Pores; subclass 1.A: α-Type Channels. 14 transport systems.

1.A.78.1.1  Endosomal/Lysosomal K+ channel of 504 aas and 12 TMSs with two 6 TMS repeat units, KEL or TMEM175 (Cang et al. 2015). A mutation in the encoding gene is associated with Parkinson's disease (Jing et al. 2015; Tang et al. 2023). It forms a potassium-permeable leak-like channel, which regulates lumenal pH stability and is required for autophagosome-lysosome fusion (Lee et al. 2017). It also appears to be an H+ channel, and pathogenesis of PD is related to lysosomal dysfunction. There is a correlation between the lysosomal membrane protein TMEM175 and the risk of developing PD (Feng et al. 2024). TMEM175 plays a direct and critical role in lysosomal and mitochondrial functions as well as Parkinson's Disease (PD) pathogenesis (Jinn et al. 2017). The 3-D structures of the open and closed channels are known (Oh et al. 2020). Coding variants in TMEM175 which increase the propensity for Parkinson's disease, are likely to be responsible for the association in the TMEM175/GAK/DGKQ locus, which could be mediated by affecting glucocerebrosidase activity (Krohn et al. 2020). It constitutes the major lysosomal potassium channel (Lee et al. 2017) and is the pore-forming subunit of the LysoK(GF) complex, a complex activated by extracellular growth factors (Wie et al. 2021). The LysoK(GF) complex is composed of TMEM175 and AKT (AKT1, AKT2 or AKT3). In the complex, the TMEM175 channel is opened by conformational changes in AKT, leading to its activation (Wie et al. 2021). The lysoK(GF) complex is required to protect neurons against stress-induced damage. Hydrophobic gating, exhibited by TMEM175, is the process by which a nanopore may spontaneously dewet to form a "vapor lock" if the pore is sufficiently hydrophobic and/or narrow. This occurs without steric occlusion of the pore (Lynch et al. 2021). In addition to lysosomes, protein kinase B (PKB)-dependent regulation also influences TMEM175 currents in the plasma membrane (Pergel et al. 2021). Large-conductance Ca2+-activated K+ channel (BK) and transmembrane protein 175 (TMEM175) are the only two K+ channels known in lysosomes (Wu et al. 2022). Differential ion dehydration energetics explains selectivity in the non-canonical lysosomal K+channel, TMEM175 (Oh et al. 2022). 4-aminopyridine inhibits the lysosomal channel TMEM175 (Oh et al. 2022). TMEM175 is an evolutionarily distinct lysosomal cation channel whose mutation is associated with the development of Parkinson's disease. This protein regulates and changes in amount after cerebral ischemia (Zhang et al. 2023). The mechanism and therapeutic targets of the involvement of the lysosomal K+/proton channel TMEM175 in Parkinson's disease has been reported (Feng et al. 2024). This K+ channel in lysosomes becomes an H+ (hydrion) export channel with time (Feng et al. 2024). Selective inhibitors of the lysosomal Parkinson's Disease channel, TMEM175, have been discovered (Oh et al. 2024). These inhibitors are 2-phenylpyridin-4-ylamine (2-PPA), and AP-6. Cryo-EM structures of human TMEM175 bound to 2-PPA and AP-6 reveal that they act as pore blockers, binding at distinct sites in the pore and occluding the ion permeation pathway. Acute inhibition of TMEM175 by 2-PPA or AP-6 increases the level of lysosomal macromolecule catabolism, thereby accelerating macropinocytosis and other digestive processes (Oh et al. 2024). pH regulation of TMEM175, an endolysosomal cation channel, plays a role in Parkinson's Disease (Schulze et al. 2025). TMEM175 is both a K+ and an H+ channel (Schulze et al. 2025).
  Example: KEL or TMEM175 of Homo sapiens
  Substrates: potassium(1+), hydron
  Protein: TMEM175 (Q9BSA9) - Endosomal/lysosomal proton channel TMEM175 - Homo sapiens (Human) - 12 TMS - Membrane / Multi-pass membrane protein
  Structures: 6WC9, 6WCA, 6WCB, 6WCC

1.A.78.1.2  TMEM175 of 506 aas and 12 TMSs
  Example: TMEM175 of Takifugu rubripes (Japanese pufferfish) (Fugu rubripes)
  Substrates: potassium(1+)
  Protein: H2UIF4 - Uncharacterized protein - Takifugu rubripes (Japanese pufferfish) - 10 TMS

1.A.78.1.3  TMEM175 of 598 aas and 12 TMSs.
  Example: TMEM175 of Salpingoeca rosetta
  Substrates: potassium(1+)
  Protein: PTSG_03276 (F2U4Q5) - Putative uncharacterized protein - Salpingoeca rosetta (strain ATCC 50818 / BSB-021) - 12 TMS

1.A.78.2.1  DUF211/TMEM175 of 206 aas and 6 TMSs.
  Example: TMEM175 of Fibrella aestuarina
  Substrates: potassium(1+)
  Protein: I0K9D5 - Transmembrane protein 175 - Fibrella aestuarina BUZ 2 - 6 TMS

1.A.78.2.2  PF06736/TMEM175 of 198 aas and 6 TMSs.
  Example: TMEM175 of Leptospira inadai
  Substrates: potassium(1+)
  Protein: V6HIG4 - PF06736 family protein - Leptospira inadai serovar Lyme str. 10 - 6 TMS

1.A.78.2.3  TMEM175 of 206 aas and 5 TMSs
  Example: TMEM175 of Streptomyces collinus
  Substrates: potassium(1+)
  Protein: B446_29190 (S5VBU1) - Potassium channel B446_29190 - Streptomyces collinus (strain DSM 40733 / Tue 365) - 5 TMS

1.A.78.2.4  Uncharacterized protein of 216 aas and 6 TMSs
  Example: UP of Deinococcus radiodurans
  Protein: Q9RV40 - Uncharacterized protein - Deinococcus radiodurans (strain ATCC 13939 / DSM 20539 / JCM 16871 / LMG 4051 / NBRC 15346 / NCIMB 9279 / R1 / VKM B-1422) - 6 TMS

1.A.78.2.5  DUF1211/TMEM175 of 235 aas and 5 or 6 TMSs
  Example: TMEM175 of Azospirillum brasilense
  Substrates: potassium(1+)
  Protein: G8ASA5 - Uncharacterized protein - Azospirillum brasilense Sp245 - 5 TMS

1.A.78.2.6  DUF1211 family member of 205 aas and 5 TMSs
  Example: DUF1211 protein of Methanobacterium lacus
  Protein: F0T6S5 - Uncharacterized protein - Methanobacterium lacus (strain AL-21) - 5 TMS

1.A.78.2.7  Uncharacterized protein of 210 aas and 6 TMSs
  Example: UP of Methanospirillum hungatei
  Protein: MHUN_RS08815 (Q2FQI3) - Uncharacterized protein - Methanospirillum hungatei JF-1 (strain ATCC 27890 / DSM 864 / NBRC 100397 / JF-1) - 5 TMS

1.A.78.2.8  Uncharacterized protein of 195 aas and 6 TMSs.
  Example: UP of Catellicoccus marimammalium
  Protein: K8ZBV5 - Uncharacterized protein - Catellicoccus marimammalium M35/04/3 - 6 TMS

1.A.78.2.9  TMEM175 homologue of 197 aas and 5 or 6 TMSs. It is a lysosomal K+ channel that is important for maintaining the membrane potential and pH stability of lysosomes. It contains two homologous copies of a 6 TMS domain, which has no sequence homology to the canonical tetrameric K+ channels and lacks the TVGYG selectivity filter motif found in these channels (Lee et al. 2017). The architecture represents a completely different fold from that of canonical K+ channels. All six transmembrane helices of CmTMEM175 are tightly packed within each subunit without undergoing domain swapping. The highly conserved TMS1 helix acts as the pore-lining inner helix, creating an hourglass-shaped ion permeation pathway in the channel tetramer. Three layers of hydrophobic residues on the carboxy-terminal half of the TMS1 form a bottleneck along the ion conduction pathway and serve as the selectivity filter. Mutagenesis analyses suggested that the first layer of the highly conserved isoleucine residues in the filter is primarily responsible for channel selectivity. Thus, the structure of CmTMEM175 represents a novel architecture of a tetrameric cation channel whose ion selectivity mechanism appears to be distinct from that of the classical K+ channel family (Lee et al. 2017).
  Example: TMEM175 homologue of Chamaesiphon minutus
  Substrates: potassium(1+)
  Protein: K9UKU9 - Putative integral membrane protein - Chamaesiphon minutus PCC 6605 - 5 TMS

1.A.78.2.10  TMEM175 lysosomal K+ channel of 203 aas and 6 TMSs. It's 3-d structure reveals a novel tetrameric arrangement (Lee et al. 2017). All six transmembrane helices of CmTMEM175 are tightly packed within each subunit without undergoing domain swapping. The highly conserved TM1 helix acts as the pore-lining inner helix, creating an hourglass-shaped ion permeation pathway in the channel tetramer. Three layers of hydrophobic residues on the carboxy-terminal half of the TM1 helices form a bottleneck along the ion conduction pathway and serve as the selectivity filter of the channel. Mutagenesis analysis suggests that the first layer of the highly conserved isoleucine residues in the filter is primarily responsible for channel selectivity (Lee et al. 2017).
  Example: TMEM175 of Chamaesiphon minutus
  Substrates: potassium(1+)
  Protein: Cha6605_3372 (K9UJK2) - Potassium channel Cha6605_3372 - Chamaesiphon minutus (strain ATCC 27169 / PCC 6605) - 5 TMS - Membrane / Multi-pass membrane protein
  Structures: 5VRE

1.A.78.2.11  DUF1211 domain-containing protein of 161 aas and 5 TMSs
  Example: DUF1211 protein of Hymenobacter psychrophilus
  Protein: WP_092739901.1 - DUF1211 domain-containing protein - Hymenobacter psychrophilus - 5 TMS